Relations of Homo sapiens IFNAR1 in PhosphoSitePlus, through Pathway Commons

IFNAR1 has its phosphorylation controlled by CSNK1A1 [PMID 15337770, 16551269, 19948722, 21666722, 21695243, 21865166 and 2 more]; MAPK14 [PMID 19948722, 21666722, 21695243, 23045272, 28122987]; PRKD2 [PMID 15337770, 16551269, 19948722, 21666722, 21695243, 21865166 and 2 more]; TYK2 [PMID 8605876, 9121453, 9287210, 12040185, 12220192, 15541651 and 3 more].
IFNAR1 has its state changed by TYK2 [PMID 7526154, 8605876, 9121453, 9287210, 12040185, 12220192 and 4 more].